PDPK1 (3-phosphoinositide dependent protein kinase 1)
Gallus gallus, PhosphoSitePlus kinase-substrate dataset

Notation: residue and position, then seven residues on each side, with modifiable residues in lower case

Substrates (1):
- RPS6KA1 (ribosomal protein S6 kinase A1): S381 TSRTPKDsPGIPPSA in Pkinase_C (in vivo and in vitro, human kinase)
